Inflammation in SCD
Neutrophils, platelets, and inflammatory pathways at the nexus of sickle cell disease pathophysiology. Dachuan Zhang, et al. Blood. 2016 Feb 18;127(7):801-809. PMC4760086, F2

Inflammation in SCD. SCD has been recognized as a chronic inflammatory disease. Multiple cell types and molecules are involved in its inflammatory pathways. Hemolysis of RBCs leads to the release of heme into the circulation, which can activate endothelial cells through the TLR4 pathway and induce PlGF release from RBCs. PlGF activates monocytes, leading to the production of proinflammatory cytokines TNF-α and IL-1β. The adhesion of platelets or sickle RBCs can also activate endothelial cells, producing increased expression of adhesion molecules including ICAM-1, VCAM-1, P-selectin, and E-selectin, and thus promoting the recruitment of neutrophils. iNKT cells exhibit an activated phenotype and contribute to pulmonary dysfunction in SCD by producing IFN-γ and inducing CXCR3 chemokines. Platelets can form aggregates with circulating leukocytes, including neutrophils and monocytes. Activated neutrophils roll and adhere to the endothelium, and initiate VOC by capturing sickle RBCs. Heme can also induce NET formation, which promotes acute pulmonary injury in SCD. HMGB1, high mobility group box 1; iNKT cell, invariant natural killer T cell.

Automatic matches of the figure's words to Homo sapiens gene names (unchecked): VCAM1, ICAM1, PIGF, CXCL1, HMGB1, CXCL8, TLR4, CXCL9, CXCL10
